3,4-dehydrobrevicomin
Mus musculus, Comparative Toxicogenomics Database, MeSH C040729

Effects on cell and tissue processes:
- 3,4-dehydrobrevicomin results in increased cAMP biosynthetic process, in Olfactory Receptor Neurons (PMID 9243606)
- 3,4-dehydrobrevicomin results in increased cAMP catabolic process, in Vomeronasal Organ (PMID 9243606)
